Polyketide sugar unit biosynthesis in Geobacillus icigianus
Subsystem of Kulyashov2020 - Genome-Scale Metabolic Model for Geobacillus icigianus (BioModels BIOMD0000001091), a genome-scale metabolic model of Geobacillus icigianus. It holds 2 reactions and 2 genes.
The model assigns no subsystems; reactions are grouped by the KEGG pathway of their KEGG reaction, so a group may be only a fragment of its pathway.

1. dTDP-4-amino-4,6-dideoxy-D-glucose:2-oxoglutarate aminotransferase, EC 2.6.1.33
   2-Oxoglutarate + dTDP-4-amino-4,6-dideoxy-D-glucose <=> dTDP-4-oxo-6-deoxy-D-glucose + L-Glutamate  (cytosol)
   Genes: EP10_15500

2. dTDP-4-amino-4,6-dideoxy-D-glucose ammonia-lyase (dTDP-3-oxo-4,6-dideoxy-D-glucose-forming), EC 4.3.1.-
   dTDP-4-amino-4,6-dideoxy-D-glucose <=> dTDP-3-oxo-4,6-dideoxy-D-glucose + NH3  (cytosol)
   Genes: KFX33536.1